MNXR156923: 1-O-methyl-Beta-D-glucuronate exchange

Reaction: 1-O-methyl-Beta-D-glucuronate [side 1] = 1-O-methyl-Beta-D-glucuronate [side 2]
Mass and charge balanced. Transport between compartments.

The same reaction in each source database:
- BiGG EX_metglcur_e (1-O-methyl-Beta-D-glucuronate exchange): 1-O-methyl-Beta-D-glucuronate [model boundary] = 1-O-methyl-Beta-D-glucuronate [extracellular]
- BiGG METGLCURtex (1-O-methyl-Beta-D-glucuronate via diffusion (extracellular)): 1-O-methyl-Beta-D-glucuronate [periplasm] = 1-O-methyl-Beta-D-glucuronate [extracellular]
